MNXR179357: HYDROXYMETHYLGLUTARYL-COA-SYNTHASE-RXN

Reaction: acetoacetyl-CoA + acetyl-CoA = (3S)-3-hydroxy-3-methylglutaryl-CoA + CoA
Not balanced or not checked.
Compounds:
- acetoacetyl-CoA (MNXM1103802; chebi:57286), C25H36N7O18P3S, charge -4, SMILES CC(=O)CC(=O)SCCNC(=O)CCNC(=O)[C@H](O)C(C)(C)COP(=O)([O-])OP(=O)([O-])OC[C@H]1O[C@@H](N2C=NC3=C2N=CN=C3N)[C@H](O)[C@@H]1OP(=O)([O-])[O-]
- acetyl-CoA (MNXM1104266; chebi:57288), C23H34N7O17P3S, charge -4, SMILES CC(=O)SCCNC(=O)CCNC(=O)[C@H](O)C(C)(C)COP(=O)([O-])OP(=O)([O-])OC[C@H]1O[C@@H](N2C=NC3=C2N=CN=C3N)[C@H](O)[C@@H]1OP(=O)([O-])[O-]
- (3S)-3-hydroxy-3-methylglutaryl-CoA (MNXM1104235; chebi:43074), C27H39N7O20P3S, charge -5, SMILES CC(C)(COP(=O)([O-])OP(=O)([O-])OC[C@H]1O[C@@H](N2C=NC3=C2N=CN=C3N)[C@H](O)[C@@H]1OP(=O)([O-])[O-])[C@@H](O)C(=O)NCCC(=O)NCCSC(=O)C[C@@](C)(O)CC(=O)[O-]
- CoA (MNXM727276; chebi:57287), C21H32N7O16P3S, charge -4, SMILES CC(C)(COP(=O)([O-])OP(=O)([O-])OC[C@H]1O[C@@H](N2C=NC3=C2N=CN=C3N)[C@H](O)[C@@H]1OP(=O)([O-])[O-])[C@@H](O)C(=O)NCCC(=O)NCCS

The same reaction in each source database:
- ModelSEED rxn30701 (HYDROXYMETHYLGLUTARYL-COA-SYNTHASE-RXN; reac_431): Acetyl-CoA + Acetoacetyl-CoA = CoA + HMG-CoA
